Organism: Homo sapiens

Steps, following the curated links (steps without a link are placed after those that make their inputs):

(1) APAP translocates from extracellular region to cytosol
APAP [extracellular region] -> APAP [cytosol]
Paracetamol (APAP) is a weak acid (pKa ~9.5) so at physiological pH it is mostly neutral and can be rapidly absorbed from the duodenum into the bloodstream and from there into hepatocytes. The rate of gastric emptying can be used as a measure of plasma APAP levels (Nimmo et al. 1973, Heading et al. 1983). In humans, the half-life of APAP in blood after a therapeutic dose is 1.5hrs to 3hrs (Cummings et al. 1967).
Where:
  APAP = paracetamol [Guide to Pharmacology:5239]
Evidence (PubMed): 4722050, 4694406, 6032053
Leads to: step 10, step 2, step 9
Leads on, in another pathway, to: PTGS2 dimer binds PTGS inhibitors; PTGS1 dimer binds PTGS1 Inhibitors; PTGS1,2 dimers bind PTGS Inhibitors

(2) CYP2E1 oxidizes APAP to NAPQI
NADPH + O2 + H+ + APAP -> NAPQI + H2O + NADP+
Location: cytosol
Enzyme or catalyst: CYP2E1 [endoplasmic reticulum membrane], monooxygenase activity
Activators (+): isoniazid
A small percentage (5-15%) of acetaminophen (APAP) is converted to the reactive metabolite N-acetyl-p-benzoquinone imine (NAPQI) primarily by cytochrome P450 CYP2E1 (Manyike et al. 2000). Other P450s such as CYP1A2 and CYP3A4 may also be capable of mediating this transformation (Thummel et al. 1993, Zaher et al. 1998). In human volunteers, increasing therapeutic doses of APAP were found to increase the turnover of glutathione (GSH) (Lauterburg & Mitchell 1987) and APAP-protein adducts could be measured from APAP overdose patients (Davern et al. 2006). Cysteine residues in proteins are the major targets for covalent modification by NAPQI, the primary cause of APAP-induced hepatotoxicity (Streeter et al. 1984). APAP-induced hepatotoxicity occurs when APAP is taken as an acute oral dose exceeding 150 mg/kg in children and 7.5 grams in adults within 24 hours. Acutely increased levels of APAP saturates Phase II glucuronidation and sulfation detoxification pathways in the liver, shifting APAP to Phase I oxidation and producing high levels of NAPQI. Excess NAPQI overwhelms the glutathione conjugation pathway leading to glutathione store depletion in the liver. Excess NAPQI leads to increased oxidative stress with the formation of toxic free radicals which bind to cellular proteins forming APAP protein adducts leading to DNA fragmentation, especially in the mitochondria (Yoon et al. 2016).
The antituberculosis drug isoniazid can induce CYP2E1, which increases APAP oxidation, promotes GSH depletion and NAPQI formation and ultimately leads to increased hepatotoxicity (Epstein et al. 1991, Zand et al. 1993).
Where:
  NAPQI = N-Acetyl-p-benzoquinonimine
  isoniazid = isoniazid [PubChem Compound:3767]
Evidence (PubMed): 2049229, 9772215, 27350943, 10741631, 3584929, 8354023, 8387297, 16530510, 6713598
Leads to: step 8, step 3

(3) GSTs transfer GSH to NAPQI to form APAP-SG
NAPQI + GSH -> APAP-SG + H2O
Location: cytosol
Enzyme or catalyst: GSTM1,P1,T1 dimers, glutathione transferase activity (EC 2.5.1.18)
N-acetyl-p-benzoquinone imine (NAPQI) can bind to the cysteine thiol of GSH, a critical mechanism of detoxification. The reaction of NAPQI with GSH can occur both spontaneously and enzymatically (Coles et al. 1998).
Where:
  GSH = glutathionate(1-)
  APAP-SG = acetaminophen glutathione conjugate
  GSTM1,P1,T1 dimers = any of GSTM1 dimer, GSTP1 dimer, GSTT1 dimer
  GSTM1 dimer = complex of 2 GSTM1
  GSTP1 dimer = complex of 2 GSTP1
  GSTT1 dimer = complex of 2 GSTT1
Evidence (PubMed): 3395122
Follows, from another pathway: GSS:Mg2+ dimer synthesizes GSH
Leads to: step 4

(4) GGT dimers hydrolyse APAP-SG
APAP-SG + H2O -> L-Glu + APAP-CysGly
Location: cytosol
Enzyme or catalyst: GGT dimers [plasma membrane], glutathione gamma-glutamate hydrolase (EC 3.4.19.13)
GGT (gamma-glutamyl transpeptidase) dimers associated with the plasma membrane (Hanigan & Frierson 1996) hydrolyze glutathione conjugates to form cysteinylglycyl conjugates (CysGly) and glutamate (L-Glu). GGT1 has been extensively characterized. The active dimeric form of the enzyme is generated by autohydrolysis (West et al. 2011) and in vitro can catalyze the reaction of GSH with a free amino acid or dipeptide to generate a gamma-glutamyl-amino acid and cysteinylglycine (Castonguay et al. 2007, Pawlak et al. 1989, Tate & Ross 1977, Thompson & Meister 1976). Based on amino acid sequence similarity, Heisterkamp et al. (2008) identified five additional dimeric proteins, GGT2, 3P, 5, 6, and 7, likely to catalyze the same reactions. West et al. (2013), however, found that GGT2 had no catalytic activity in vitro.
Where:
  L-Glu = L-glutamate(1-)
  APAP-CysGly = Paracetamol-Cys-Gly conjugate
  GGT dimers = any of GGT1 dimer, GGT5 dimer, GGT6 dimer, GGT7 dimer, GGT3P dimer
  GGT1 dimer = complex of GGT1(381-569), GGT1(1-380)
  GGT5 dimer = complex of GGT5(388-586), GGT5(1-387)
  GGT6 dimer = complex of GGT6(1-?), GGT6(?-493)
  GGT7 dimer = complex of GGT7(1-472), GGT7(473-662)
  GGT3P dimer = complex of GGT3P(381-568), GGT3P(1-380)
Evidence (PubMed): 23682772, 17924658, 18357469, 19463, 9080, 2573352, 21712391, 8813074
Leads to: step 5

(5) CNDP2:2Mn2+ dimer hydrolyses APAP-CysGly
APAP-CysGly + H2O -> APAP-Cys + L-glycine
Location: cytosol
Enzyme or catalyst: CNDP2 homodimer, carboxypeptidase activity (EC 3.4.17.11)
Cytosolic, non-specific peptidase (CNDP2) can hydrolyse cysteinylglycine (CysGly) to release cysteine (L-Cys) and glycine (Gly) (Tuefel et al. 2003). CNDP2 is functional as a homodimer and is thought to require 2 Mn2+ ions per subunit.
Where:
  APAP-Cys = S-(5-acetamido-2-hydroxyphenyl)cysteine zwitterion
  L-glycine = glycine zwitterion
  CNDP2 homodimer = complex of 2 CNDP2, 4 Mn2+
Evidence (PubMed): 12473676
Leads to: step 6, step 7

(6) NAT1,2 acetylate APAP-Cys to APAP-Mer
Ac-CoA + APAP-Cys -> APAP-Mer + CoA-SH
Location: cytosol
Enzyme or catalyst: NAT1,2, arylamine N-acetyltransferase activity (EC 2.3.1.5)
Human arylamine N-acetyltransferases (NATs) are expressed as two polymorphic isoforms, NAT1 and NAT2, which have toxicologically significant functions in the detoxification of xenobiotic arylamines by N-acetylation (Liu et al. 2009, Klaassen 2013). NAT1 is located in virtually every tissue whereas NAT2 is mainly expressed in the liver and gut. Slow acetylators of polymorphic NAT2 may suffer more often from side-effects of NAT substrates than fast acetylators due to its inhibition by many drugs (Chien et al. 1997).
Where:
  Ac-CoA = acetyl-CoA(4-)
  APAP-Mer = S-(5-acetamido-2-hydroxyphenyl)-N-acetyl-L-cysteinate
  CoA-SH = coenzyme A(4-)
  NAT1,2 = any of NAT1, NAT2
Evidence (PubMed): 19842618, 9024171
Leads to: step 7

(7) ABCC1,4,5 transport APAP-Cys,APAP-Mer from cytosol to extracellular region
APAP-Cys,APAP-Mer [cytosol] + H2O [cytosol] + ATP [cytosol] -> ADP [cytosol] + APAP-Cys,APAP-Mer [extracellular region] + Pi [cytosol]
Enzyme or catalyst: ABCC1,4,5 [plasma membrane], ATPase-coupled transmembrane transporter activity (EC 7.2.2)
The ATP-binding cassette sub-family C member transporters (ABCCs, aka multidrug resistance-associated proteins, MRPs) mediate the export of organic anions and drugs from cells. Induction of ABCC expression after APAP-induced liver failure may represent a compensatory mechanism of damaged hepatocytes to reduce accumulation of potentially toxic compounds. ABCC1, 4 and 5 are thought to efflux the cysteine- and mercapto-conjugates of paracetamol (APAP-Cys and APAP-Mer respectively) from hepatocytes (Barnes et al. 2007).
Where:
  APAP-Cys,APAP-Mer = any of APAP-Cys, APAP-Mer
  ABCC1,4,5 = any of ABCC1, ABCC4, ABCC5
Evidence (PubMed): 17627974

(8) NAPQI binds proteins in hepatocytes
Protein (hepatocyte) + NAPQI -> NAPQI:Protein (hepatocyte)
Location: cytosol
After a toxic dose of paracetamol (APAP), the normal sulfation and glucuronidation pathways get saturated and higher proportions of the drug get oxidized to N-acetyl-p-benzoquinine imine (NAPQI). Higher levels of NAPQI eventually deplete the protective glutathione stores and start to form protein adducts by binding to cysteine groups on cellular proteins (James et al. 2009). NAPQI primarily targets mitochondrial proteins and ion channels leading to the loss of energy production, ion misbalance and cell death, eventually leading to hepatotoxicity (reviews - James et al. 2003, Hodgman & Garrard 2012)
Where:
  NAPQI:Protein (hepatocyte) = complex of Protein (hepatocyte), NAPQI
Evidence (PubMed): 19439490, 22998987, 14625346

(9) UGTs glucuronate APAP to APAP-GlcA
UDP-GlcA [cytosol] + APAP [cytosol] -> APAP-GlcA [endoplasmic reticulum lumen] + UDP [cytosol]
Enzyme or catalyst: UGTs (APAP substrate) [endoplasmic reticulum membrane], glucuronosyltransferase activity (EC 2.4.1.17)
The liver, and to a lesser extent the kidney and intestine, are the major organs implicated in the elimination of acetaminophen (APAP, aka paracetamol) (McGill & Jaeschke 2013). Glucuronidation is the main route of APAP elimination, accounting for 45-55% of APAP metabolism, and is mediated by UGT1A1, UGT1A6, UGT1A9, UGT2B15 in the liver and UGT1A10 in the gut (Mutlib et al. 2006, Court et al. 2001, Navarro et al. 2011). Glucuronidation renders APAP more water-soluble, facilitating its elimination from the body.
Where:
  UDP-GlcA = UDP-alpha-D-glucuronate(3-)
  APAP-GlcA = acetaminophen O-beta-D-glucosiduronate
  UGTs (APAP substrate) = any of UGT1A1, UGT1A6, UGT1A9, UGT2B15, UGT1A10
Evidence (PubMed): 11714888, 23462933, 21666065, 16696573
Leads to: step 12, step 11

(10) SULT dimers sulfate APAP to APAP-SO3
PAPS + APAP -> APAP-SO3 + PAP
Location: cytosol
Enzyme or catalyst: SULT dimers (APAP), sulfotransferase activity (EC 2.8.2)
After a therapeutic dose, a large fraction (30-44%) of acetaminophen (APAP) can be converted to inactive sulfate conjugates. Cytosolic sulfotransferases (SULTs) carry out the sulfation conjugation of APAP. SULTs transfer a sulfo group from PAPS to APAP, making it more polar and therefore easier to eliminate. SULTs 1A1, 1A3, 1A4, 1C4, 1E1 and 2A1 are known to have sulfotransferase activity towards APAP (Reiter & Weinshilboum 1992, Adjei et al. 2008, Mazaleuskaya et al. 2015). SULTs are expressed in many tissues but Yamamoto et al. found higher sulfating activity in the liver and intestine than that found in the lung and kidney (Yamamoto et al. 2015).
Where:
  PAPS = 3'-phosphonato-5'-adenylyl sulfate(4-)
  APAP-SO3 = paracetamol sulfate
  PAP = adenosine 3',5'-bismonophosphate(4-)
  SULT dimers (APAP) = any of SULT1A1 dimer, SULT1A3 dimer, SULT1A4 dimer, SULT1E1 dimer, SULT2A1 dimer, SULT1C4 dimer
  SULT1A1 dimer = complex of 2 SULT1A1
  SULT1A3 dimer = complex of 2 SULT1A3
  SULT1A4 dimer = complex of 2 SULT1A4
  SULT1E1 dimer = complex of 2 SULT1E1
  SULT2A1 dimer = complex of 2 SULT2A1
  SULT1C4 dimer = complex of 2 SULT1C4
Evidence (PubMed): 6950087, 26049587, 18232020, 26067475
Leads to: step 12, step 11

(11) ABCC3,ABCC4 transport APAP-GlcA, APAP-SO3
APAP-GlcA, APAP-SO3 [cytosol] + H2O [cytosol] + ATP [cytosol] -> ADP [cytosol] + Pi [cytosol] + APAP-GlcA, APAP-SO3 [extracellular region]
Enzyme or catalyst: ABCC3, ABCC4 [plasma membrane], ATPase-coupled transmembrane transporter activity (EC 7.2.2)
Glucuronidated acetaminophen (APAP-GlcA) and sulfated acetaminophen (APAP-SO3) can also be secreted into blood via the ATP-binding cassette sub-family C member 3 and 4 transporters (ABCC3 and ABCC4), both found at the basolateral surface of hepatocytes (Giacomini et al. 2010, review McGill & Jaeschke 2013, Koenderink et al. 2020).
Where:
  APAP-GlcA, APAP-SO3 = any of APAP-GlcA, APAP-SO3
  ABCC3, ABCC4 = any of ABCC4, ABCC3
Evidence (PubMed): 20190787, 23462933, 32472168

(12) ABCC2,ABCG2 transport APAP-GlcA, APAP-SO3
APAP-GlcA, APAP-SO3 [cytosol] + H2O [cytosol] + ATP [cytosol] -> ADP [cytosol] + Pi [cytosol] + APAP-GlcA, APAP-SO3 [extracellular region]
Enzyme or catalyst: ABCC2, ABCG2 tetramer [plasma membrane], ATPase-coupled transmembrane transporter activity (EC 7.2.2)
Excretion of glucuronidated acetaminophen (APAP-GlcA) and sulfated acetaminophen (APAP-SO3) into bile involves the ATP-binding cassette sub-family C member 2 transporter (ABCC2) and the broad substrate specificity ATP-binding cassette transporter (ABCG2), both found in the canalicular membrane of hepatocytes where they secrete drug conjugates into bile (Giacomini et al. 2010, Kidron et al. 2012, review McGill & Jaeschke 2013).
Where:
  ABCC2, ABCG2 tetramer = any of ABCC2, ABCG2 tetramer
  ABCG2 tetramer = complex of 4 HC-ABCG2
  HC-ABCG2: with L-cystine (cross-link) at 603
Evidence (PubMed): 20190787, 22406294, 23462933

(13) ACY1:Zn2+ dimer deacetylates NAC to L-Cys
H2O + NAC -> acetate + L-Cys
Location: cytosol
Enzyme or catalyst: ACY1:Zn2+ dimer, aminoacylase activity (EC 3.5.1.14)
The effects of paracetamol (APAP) poisoning can be reversed by administration of N-acetyl-L-cysteine (NAC) within 15hrs of APAP intake. This treatment is effective in preventing liver damage, hepatic failure, renal damage, and death (Prescott et al. 1977, Prescott 1981). NAC provides L-cysteine (L-Cys) for the formation of the tripeptide glutathione, which can conjugate the reactive APAP metabolite N-acetyl-p-benzoquinine imine (NAPQI), thereby reducing damage. NAC is thought to be deacetylated to L-Cys by aminocylase 1 (ACY1), a dimeric enzyme highly expressed in the kidneys (Stocker et al. 2012, review Pedre et al. 2021).
Where:
  NAC = N-acetyl-L-cysteinate
  L-Cys = L-cysteine zwitterion
  ACY1:Zn2+ dimer = complex of 2 ACY1, 4 Zn2+
Evidence (PubMed): 7469630, 22349737, 70646, 34171332
Leads on, in another pathway, to: GCL ligates L-Glu to L-Cys

Participating genes (30): ABCC1, ABCC2, ABCC3, ABCC4, ABCC5, ABCG2, ACY1, CNDP2, CYP2E1, GGT1, GGT3P, GGT5, GGT6, GGT7, GSTM1, GSTP1, GSTT1, NAT1, NAT2, SULT1A1, SULT1A3, SULT1A4, SULT1C4, SULT1E1, SULT2A1, UGT1A1, UGT1A10, UGT1A6, UGT1A9, UGT2B15

Pathway: APAP ADME
Reactome R-HSA-9753281; GO: xenobiotic metabolic process (GO:0006805)

Part of: Drug ADME

Paracetamol (APAP, aka acetaminophen or N-acetyl-p-aminophenol) is an analgesic drug used for to treat mild to moderate pain and as an antipyretic agent. It is one of the most widely used drugs in the world and is available alone or in combination with other drugs for pain relief, fever and allergy. It is thought to act through the inhibition of cyclooxygenases 1 and 2 (Graham et al. 2013, Esh et al. 2021). Paracetamol is generally safe at therapeutic doses but in overdose cases, it causes mitochondrial dysfunction and centrilobular necrosis in the liver which can lead to death.
APAP has a high oral bioavailability (~88%), is well absorbed and reaches peak blood concentrations after 90 minutes after ingestion. APAP binds plasma proteins to a small extent and has a plasma half-life of 1.5-3 hours. Most of the drug is eliminated by glucuronidate and sulfate conjugation (~55% and ~30% respectively) in the liver or as unchanged drug (~5%) (Forrest et al. 1982). A small amount (5-15%) is oxidised to the reactive metabolite N-acetyl-para-benzoquinone imine (NAPQI). NAPQI is usually detoxified by binding to liver glutathione but in overdose cases, glutathione is depleted and NAPQI instead, binds to sulfhydryl groups on proteins, leading to liver damage. ABCC2, ABCC3, ABCC4 and ABCG2 transporters mediate the efflux of APAP metabolites out of cells (McGill & Jaeschke 2013).
Evidence (PubMed): 23462933, 34278737, 7039926, 23719833